Organism: Homo sapiens
Source: CollecTRI2
Regulator class: candidate transcription cofactor
Content: signed links from curated resources and from text mining of abstracts (ExTRI2); counts in brackets are statements of an increase or a decrease

Activated targets (12):
- ESR1 (estrogen receptor 1): ExTRI2; PMID 23991063
- SRSF2 (serine and arginine rich splicing factor 2): ExTRI2; PMID 29262907
- VEGFA (vascular endothelial growth factor A): ExTRI2 (11 up, 0 down); PMID 18612129, 23991063, 16007189, 38016768
- MSLN (mesothelin): ExTRI2 (2 up, 0 down); PMID 10926775
- MMP2 (matrix metallopeptidase 2): ExTRI2 (2 up, 0 down); PMID 18612129, 38016768
- AR (androgen receptor): ExTRI2; PMID 26921336
- TP53 (tumor protein p53): ExTRI2; PMID 15342377
- MMP9 (matrix metallopeptidase 9): ExTRI2 (2 up, 0 down); PMID 26921336, 38016768
- CDK1 (cyclin dependent kinase 1): ExTRI2 (2 up, 0 down); PMID 16984381, 16799873
- CCNB1 (cyclin B1): ExTRI2; PMID 16984381
- CDK2 (cyclin dependent kinase 2): ExTRI2 (2 up, 0 down); PMID 29262907, 16984381, 21540187
- RUNX1 (RUNX family transcription factor 1): ExTRI2; PMID 29262907

Repressed targets (2):
- FLT1 (fms related receptor tyrosine kinase 1): ExTRI2 (1 up, 1 down); PMID 25785996, 23991063
- WT1 (WT1 transcription factor): ExTRI2, SIGNOR (0 up, 5 down); PMID 19082485

Regulator: CCNA1 (cyclin A1)
